CDKN2D: innate immunity interactions
Curated in InnateDB. Organism: Homo sapiens.

- PML interacts with CDKN2D (physical association; CDKN2D dna). chromatin immunoprecipitation assay, monocyte, histiocytic lymphoma cell, PMID 25275592
- RARA interacts with CDKN2D (physical association; CDKN2D dna). chromatin immunoprecipitation assay, monocyte, histiocytic lymphoma cell, PMID 25275592